C-terminal S-carboxamide-L-cysteinyl-[HypE protein] + ATP = C-terminal S-cyanate-L-cysteinyl-[HypE protein] + ADP + phosphate + H(+)
Rhea reaction RHEA:55644

Participants:
- C-terminal S-carboxamide-L-cysteinyl-[HypE protein]: GENERIC:14247; reactive part C-terminal S-carboxamide-L-cysteinyl residue (CHEBI:139126)
- ATP [ATP(4−)]: CHEBI:30616; formula C10H12N5O13P3, charge -4; SMILES Nc1ncnc2c1ncn2[C@@H]1O[C@H](COP(=O)([O-])OP(=O)([O-])OP(=O)([O-])[O-])[C@@H](O)[C@H]1O
- C-terminal S-cyanate-L-cysteinyl-[HypE protein]: GENERIC:14248; reactive part S-cyanate-L-cysteinyl residue (CHEBI:139127)
- ADP [ADP(3−)]: CHEBI:456216; formula C10H12N5O10P2, charge -3; SMILES Nc1ncnc2c1ncn2[C@@H]1O[C@H](COP(=O)([O-])OP(=O)([O-])[O-])[C@@H](O)[C@H]1O
- phosphate [hydrogenphosphate]: CHEBI:43474; formula HO4P, charge -2; SMILES O=P([O-])([O-])O
- H(+) [hydron]: CHEBI:15378; formula H, charge 1; SMILES [H+]
Reaction SMILES (left to right): *N[C@@H](CSC(N)=O)C(=O)[O-].NC1=NC=NC2=C1N=CN2[C@@H]1O[C@H](COP(=O)([O-])OP(=O)([O-])OP(=O)([O-])[O-])[C@@H](O)[C@H]1O>>*N[C@@H](CSC#N)C(=O)[O-].NC1=NC=NC2=C1N=CN2[C@@H]1O[C@H](COP(=O)([O-])OP(=O)([O-])[O-])[C@@H](O)[C@H]1O.O=P([O-])([O-])O.[H+]
Status: approved, chemically balanced.
Cross-references: EcoCyc RXN-17943; MetaCyc RXN-17943

Enzymes curated in Swiss-Prot (6 proteins, 6 organisms):
- Escherichia coli (strain K12): hypE, Carbamoyl dehydratase HypE (P24193; experimental; PMID:12586941, PMID:15291820)
- Azotobacter vinelandii: hypE, Carbamoyl dehydratase HypE (P40595; by similarity)
- Bradyrhizobium diazoefficiens (strain JCM 10833 / BCRC 13528 / IAM 13628 / NBRC 14792 / USDA 110): hypE, Carbamoyl dehydratase HypE (P31906; by similarity)
- Cupriavidus necator (strain ATCC 17699 / DSM 428 / KCTC 22496 / NCIMB 10442 / H16 / Stanier 337) (Ralstonia eutropha): hypE, Carbamoyl dehydratase HypE (P31905; by similarity)
- Rhizobium leguminosarum bv. viciae: hypE, Carbamoyl dehydratase HypE (P40599; by similarity)
- Rhodobacter capsulatus (Rhodopseudomonas capsulata): hypE, Carbamoyl dehydratase HypE (P26412; by similarity)

Literature: PMID:12586941, PMID:18065529
